A KEGG ortholog group

This ortholog is beta-1,4-N-acetylgalactosaminyltransferase.
KEGG ortholog K13689
Symbol: cgtA
EC: 2.4.1.-
